A working model for the roles of MKK6 in plant immunity
MKK6 Functions in Two Parallel MAP Kinase Cascades in Immune Signaling. Kehui Lian, et al. Plant Physiol. 2018 Nov;178(3):1284-1295. PMC6236617, F8

A working model for the roles of MKK6 in plant immunity. MKK6 functions in parallel with MKK1 and MKK2 to form a MAPK cascade to prevent activation of SUMM2-mediated immunity. MKK6 also functions together with ANP2/ANP3 and MPK4 in a separate MAPK cascade that inhibits a PAD4-dependent defense pathway. Arrows indicate activation and dashed lines with perpendicular lines indicate repression.
